Organism: Saccharomyces cerevisiae S288C
EC: 1.1.1.205
General function: Involved in catalytic activity
Specific function: Inosine 5'-phosphate + NAD(+) + H(2)O = xanthosine 5'-phosphate + NADH

## Pathways
purine nucleotides de novo biosynthesis (PW002478); Purine metabolism (ec00230)

## Metabolites
NAD; NADH; Xanthylic acid; Inosinic acid; hydron; water

## Gene Ontology
Function: oxidoreductase activity; catalytic activity
Process: oxidation reduction; metabolic process

## References
PMID 7731988, PMID 12746440, PMID 16582424, PMID 18407956

Protein: Putative inosine-5'-monophosphate dehydrogenase IMD1 (IMD1, YAR073W, UniProt P39567); also called IMP dehydrogenase, IMPD, IMPDH